KIAA2013 (Homo sapiens): relations recorded in Comparative Toxicogenomics Database

KIAA2013 is affected by N(alpha)-methyl-L-tryptophan [PMID 31054353]; acrolein [PMID 32699268]; alpha-pinene [PMID 32699268]; aristolochic acid A [PMID 33212167]; bisphenol A [PMID 30903817]; copper(II) sulfate [PMID 19549813]; crocidolite asbestos [PMID 29523930]; ozone [PMID 32699268]; paracetamol [PMID 22230336]; perfluorooctanoic acid [PMID 26879310]; temozolomide [PMID 31758290]; volatile organic compound [PMID 32699268].